Possible Mus musculus genes, matched automatically to the figure's text: Hk, Oga, oh, Ogt

Caption: Hexosamine biosynthetic pathway and protein O-GlcNAcylation. Cancer cells compensate for energy metabolism by the hexosamine biosynthetic pathway. While most of the glucose is metabolized through glycolysis, approximately 3–5% of glucose enters the HBP. Glutamine-fructose-6-phosphate aminotransferase, the rate-limiting enzyme of the HBP, converts fructose-6-phosphate into glucosamine-6-phosphate. Subsequently, Glucosamine-6-P is acetylated and uridylation of Glucosamine-1-phosphate generates UDP-N-acetylglucosamine. UDP-GlcNAc acts a substrate, and O-GlcNAc-transferase and O-GlcNAcase add and remove GlcNAc to serine or threonine residues of target proteins, respectively. TCA, Tricarboxylic acid cycle; OXPHOS, Oxidative phosphorylation; HBP, hexosamine biosynthetic pathway GFAT1, hexosamine biosynthetic pathway; GNAT, N-acetyltransferase; AGM, N-acetylphosphoglucosamine mutase; AGX, UDP-N-acetylhexosamine pyrophosphorylase; OGA, O-GlcNAcase; OGT, O-GlcNAc-transferase.
Paper: Role and Function of O-GlcNAcylation in Cancer. Jii Bum Lee, et al. Cancers (Basel). 2021 Nov;13(21):5365. PMC8582477, F1
Pathway figure: Role and Function of O-GlcNAcylation in Cancer
